One subsystem of iEcHS_1320, a genome-scale metabolic model of Escherichia coli HS: 9 reactions and 10 genes.

1. Glycolaldehyde dehydrogenase, EC 1.2.1.21
   Glycolaldehyde + H2O + Nicotinamide adenine dinucleotide -> Glycolate + 2 H+ + Nicotinamide adenine dinucleotide - reduced  (cytosol)
   Genes: aldA
   Rhea 20004, 20002; KEGG R01333; MetaNetX MNXR100060

2. Aminomethyltransferase, EC 2.1.2.10
   5-Formyltetrahydrofolate + H+ -> H2O + 5,10-Methenyltetrahydrofolate  (cytosol)
   Genes: EcHS_A3070
   Rhea 34770, 34769; KEGG R02300; MetaNetX MNXR99614

3. Methenyltetrahydrofolate cyclohydrolase, EC 3.5.4.9, 1.5.1.15
   H2O + 5,10-Methenyltetrahydrofolate <-> 10-Formyltetrahydrofolate + H+  (cytosol)
   Genes: folD
   Rhea 23701, 23700; KEGG R01655; MetaNetX MNXR101748

4. Formyltetrahydrofolate deformylase, EC 3.5.1.10
   10-Formyltetrahydrofolate + H2O -> Formate + H+ + 5,6,7,8-Tetrahydrofolate  (cytosol)
   Genes: purU
   Rhea 19833, 19835; KEGG R00944; MetaNetX MNXR99669

5. Formate-tetrahydrofolate ligase, EC 6.3.4.3
   ATP + Formate + 5,6,7,8-Tetrahydrofolate -> 10-Formyltetrahydrofolate + ADP + Phosphate  (cytosol)
   Rhea 20221, 20223; KEGG R00943; MetaNetX MNXR99672

6. Glycine Cleavage System, EC 1.4.4.2, 1.8.1.4, 2.1.2.10
   Glycine + Nicotinamide adenine dinucleotide + 5,6,7,8-Tetrahydrofolate -> CO2 + 5,10-Methylenetetrahydrofolate + Nicotinamide adenine dinucleotide - reduced + Ammonium  (cytosol)
   Genes: gcvH and gcvP and gcvT and lpdA
   Rhea 27760, 27759; KEGG R01221; MetaNetX MNXR100330

7. Methylenetetrahydrofolate dehydrogenase (NADP), EC 1.5.1.5
   5,10-Methylenetetrahydrofolate + Nicotinamide adenine dinucleotide phosphate <-> 5,10-Methenyltetrahydrofolate + Nicotinamide adenine dinucleotide phosphate - reduced  (cytosol)
   Genes: folD
   Rhea 22814, 22813; KEGG R01220; MetaNetX MNXR101749

8. Tetrahydrofolate aminomethyltransferase, EC 2.1.2.10
   H2O + 5,10-Methenyltetrahydrofolate -> 5-Formyltetrahydrofolate + H+  (cytosol)
   Genes: glyA
   Rhea 34770, 34769; KEGG R02300; MetaNetX MNXR99614

9. 5,10-methylenetetrahydrofolate reductase (NADH), EC 1.5.1.20
   2 H+ + 5,10-Methylenetetrahydrofolate + Nicotinamide adenine dinucleotide - reduced -> 5-Methyltetrahydrofolate + Nicotinamide adenine dinucleotide  (cytosol)
   Genes: metF
   Rhea 19822, 19823; KEGG R07168; MetaNetX MNXR101751

Genes: EcHS_A3070, purU, aldA, gcvH, gcvP, gcvT, lpdA, folD, metF, glyA

Subsystem: Folate Metabolism